Organism: Homo sapiens
Source: UniProt family, subfamily

Members (2):
- PAFAH1B2, PAFAH1B3

Category: Platelet-activating factor acetylhydrolase IB beta/gamma subunits